Equation: L-methionine + S-adenosyl-L-methionine = S-methyl-L-methionine + S-adenosyl-L-homocysteine
Participants:
- L-methionine [L-methionine zwitterion]: CHEBI:57844; formula C5H11NO2S, charge 0; SMILES CSCC[C@H]([NH3+])C(=O)[O-]
- S-adenosyl-L-methionine [S-adenosyl-L-methionine zwitterion]: CHEBI:59789; formula C15H23N6O5S, charge 1; SMILES C[S+](CC[C@H]([NH3+])C(=O)[O-])C[C@H]1O[C@@H](n2cnc3c(N)ncnc32)[C@H](O)[C@@H]1O
- S-methyl-L-methionine [S-methyl-L-methionine zwitterion]: CHEBI:58252; formula C6H14NO2S, charge 1; SMILES C[S+](C)CC[C@H]([NH3+])C(=O)[O-]
- S-adenosyl-L-homocysteine [S-adenosyl-L-homocysteine zwitterion]: CHEBI:57856; formula C14H20N6O5S, charge 0; SMILES Nc1ncnc2c1ncn2[C@@H]1O[C@H](CSCC[C@H]([NH3+])C(=O)[O-])[C@@H](O)[C@H]1O
Reaction SMILES (left to right): CSCC[C@H]([NH3+])C(=O)[O-].C[S+](CC[C@H]([NH3+])C(=O)[O-])C[C@H]1O[C@@H](N2C=NC3=C2N=CN=C3N)[C@H](O)[C@@H]1O>>C[S+](C)CC[C@H]([NH3+])C(=O)[O-].NC1=NC=NC2=C1N=CN2[C@@H]1O[C@H](CSCC[C@H]([NH3+])C(=O)[O-])[C@@H](O)[C@H]1O
Status: approved, chemically balanced.

Enzymes curated in Swiss-Prot (4 proteins, 4 organisms):
- Arabidopsis thaliana (Mouse-ear cress): MMT1 (Q9LTB2; experimental; PMID:10449582)
- Hordeum vulgare (Barley): MMT1 (Q9MBC2; experimental; PMID:9765528)
- Wollastonia biflora (Beach sunflower) (Wedelia biflora): MMT1 (Q9SWR3; experimental; PMID:7673218)
- Zea mays (Maize): MMT1 (Q8W519)

Literature: PMID:9765528, PMID:7673218, PMID:10449582

Enzyme classification: EC 2.1.1.12, methionine S-methyltransferase
Gene Ontology function: GO:0030732 methionine S-methyltransferase activity
Cross-references: MetaCyc METHIONINE-S-METHYLTRANSFERASE-RXN; KEGG R00649
Rhea entry RHEA:13761.
